Schematic illustration of the cytoprotective effects of dexamethasone in HK-2 cells
Dexamethasone Ameliorates Renal Ischemia-Reperfusion Injury. Sanjeev Kumar, et al. J Am Soc Nephrol. 2009 Nov;20(11):2412-2425. PMC2799171, F9

Schematic illustration of the cytoprotective effects of dexamethasone in HK-2 cells. Raf-1 and 14-3-3 proteins have been shown to colocalize with the GR multiprotein complex. Binding of the dexamethasone to the cytosolic GR causes release of heat shock proteins, activates the ligand–receptor complex, and triggers the translocation of the ligand receptor to the nucleus to subsequently elicit traditional genomic effects. In addition, the ligand–receptor interaction also rapidly activates the B-Raf/MEK/ERK 1/2 pathway, thereby exerting direct cytoprotective effects. It is possible that heat shock proteins or 14-3-3 proteins, both known mediators of Raf/MEK/ERK 1/2 signaling, provide the crosstalk. Dex, dexamethasone; GR, glucocorticoid receptor; hsp, heat shock protein. Block arrows denotes activation; dashed arrows suggest movement. ?? denotes possible role in activating the kinase cascade.

Automatic matches of the figure's words to Homo sapiens gene names (unchecked): MAPK1, MAP2K1, MAPK3, MAP2K2
